Talampanel
KEGG compound C13670

## Properties
  Formula: C19H19N3O3
  Exact mass: 337.1426
  Mol weight: 337.37

## Comment
  Same as: D02696

## Cross-references
  CAS: 161832-65-1
  PubChem: 586262
  ChEBI: 34992
  NIKKAJI: J722.092H
